P4HA2 (prolyl 4-hydroxylase, alpha polypeptide II)
Signalling relations curated in SPIKE. Organism: Homo sapiens.

Upstream: TP53 activates (+) P4HA2 by transcription regulation [Teodoro 2006, PMID 16917063]
Interacts with: H2AX (IP) [PMID 20000738]; PRRC2A (IP) [PMID 14667819, 16713569]